dimethisoquin
Homo sapiens, Comparative Toxicogenomics Database, MeSH C009146

Dimethisoquin results in decreased activity of protein:
- KCNH2 (PMID 28551711)
